Curated chemical-gene interactions, Comparative Toxicogenomics Database
Organism: Homo sapiens

The compound results in increased expression of mRNA:
- CYP2B6, CYP3A4, NR1I3 (PMID 22310298)

The compound results in increased activity of protein:
- CYP2B6, CYP3A4 (PMID 22310298)

Compound: deltanit (MeSH C052300)
